A drug group

## Class
  Transporter substrate

The drug group described above: GST substrate
KEGG drug group DG03065

## Members
  D11222  Selinexor (USAN/INN)  <US>
